# phenylglyoxylate dehydrogenase gamma subunit
KEGG ortholog K18357
Symbol: padE
EC: 1.2.1.58

Reactions catalysed:
  alpha-Oxo-benzeneacetic acid + CoA + NAD+ <=> Benzoyl-CoA + CO2 + NADH + H+ (R02450)

Pathways:
  Phenylalanine metabolism (map00360)
  Metabolic pathways (map01100)
